MNXR186283: reaction in the MetaNetX namespace

Reaction: benzylthiol + 2-aminoprop-2-enoate = S-benzyl-L-cysteine
Mass and charge balanced.
Compounds:
- benzylthiol (MNXM129260; chebi:137674), C7H8S, charge 0, SMILES SCC1=CC=CC=C1
- 2-aminoprop-2-enoate (MNXM734499; chebi:76565), C3H5NO2, charge 0, SMILES C=C([NH3+])C(=O)[O-]
- S-benzyl-L-cysteine (MNXM81278; chebi:145803), C10H13NO2S, charge 0, SMILES [NH3+][C@@H](CSCC1=CC=CC=C1)C(=O)[O-]

The same reaction in each source database:
- MetaCyc RXN-19559: S-benzyl-L-cysteine => 2-aminoprop-2-enoate + benzyl thiol
- Rhea 64780: S-benzyl-L-cysteine = benzylthiol + 2-aminoprop-2-enoate
- ModelSEED rxn45401: S-benzyl-L-cysteine = Dehydroalanine + (mercaptomethyl)benzene
